Caption: Pathways of polyamines (A), hypusine synthesis (B), and EF-P modification (C). A, simplified pathway of polyamine interconversion. Putrescine generated from ornithine is converted to spermidine and spermine. B, the posttranslational formation of hypusine in eIF5A by two enzymatic steps catalyzed by DHPS and DOHH. The aminobutyl moiety of spermidine (red) is used for hypusine synthesis at Lys50 of human eIF5A(Lys). The DHPS reaction is reversible (). Model structure of eIF5A is based on the human eIF5A (PDB code 1FH4) () with the N-terminal domain I (yellow) containing the hypusine site loop (Ser45–Ala54) (orange) and the C-terminal domain II (green). C, EF-P (PDB code 1UEB) (), the bacterial ortholog of eIF5A, contains domain III, which is similar to domain II and is modified by β-lysylation () followed by hydroxylation. eIF5A(Hpu), eIF5A final modified form containing hypusine.
Paper: Hypusine, a polyamine-derived amino acid critical for eukaryotic translation. Myung Hee Park, et al. J Biol Chem. 2018 Nov 30;293(48):18710-18718. PMC6290153, F1
Pathway figure: Pathways of polyamines (A), hypusine synthesis (B), and EF-P modification (C)
